Reaction: phenanthridone (MNXM159605) + H2O2 (MNXM732620) = O2 (MNXM735438) + phenanthridine (MNXM74881) + H2O (WATER)
Mass and charge balanced.
Compounds:
- phenanthridone (MNXM159605; chebi:75292), C13H9NO, charge 0, SMILES O=C1NC2=C(C=CC=C2)C2=CC=CC=C12
- H2O2 (MNXM732620; chebi:16240), H2O2, charge 0, SMILES [H]OO[H]
- O2 (MNXM735438; chebi:15379), O2, charge 0, SMILES O=O
- phenanthridine (MNXM74881; chebi:36421), C13H9N, charge 0, SMILES C1=CC=C2C(=C1)N=CC1=C2C=CC=C1
- H2O (WATER; mnx:WATER), H2O, charge 0, SMILES [H]O[H]

The same reaction in each source database:
- SABIO-RK: H2O + O2 + Phenanthridine = H2O2 + Phenanthridone

Names: aldehyde oxidase
EC numbers: 1.2.3.1 (aldehyde oxidase)
Source identifiers: SABIO-RK 14167
MetaNetX MNXR172067
